TOR intracellular signaling pathway
Validation of anti-aging drugs by treating age-related diseases. Mikhail V. Blagosklonny. Aging (Albany NY). 2009 Mar;1(3):281-288. PMC2806014, F1

Nutrients, GF (growth factors) and insulin activate the TOR pathway, which is involved in aging and age-related diseases. Other genetic factors and environmental factors (e.g., smoking) contribute to specific age-related diseases. Three potential anti-aging modalities (metformin, calorie restriction and rapamycin) all inhibit the TOR pathway.
